NRF2 and Mitochondrial Function in Cancer and Cancer Stem Cells
NRF2 and Mitochondrial Function in Cancer and Cancer Stem Cells. Emiliano Panieri, et al. Cells. 2022 Aug;11(15):2401. PMC9367715, F3

Non-canonical pathway of β–TrCP dependent (KEAP1-independent) NRF2 degradation. In absence of PI3K–AKT upstream signaling, the serine threonine kinase GSK-3 phosphorylates NRF2, and this post-translational modification facilitates its recognition by the CUL1 ubiquitin E3 ligase complex which in turn primes NRF2 for proteasomal degradation. The induction of the PI3K-AKT pathway phosphorylates and inactivates GSK-3, which cannot phosphorylate NRF2. This prevents NRF2 recognition by the CUL1 ubiquitin E3 ligase complex and promotes its accumulation. NRF2 then enters into the nucleus, heterodimerizes with members of the small Maf proteins, and induces the expression of target cytoprotective genes.
